# Deleted entry
EC 2.4.1.154
Class: Transferases > Glycosyltransferases > Hexosyltransferases

Comment:
  Deleted entry: globotriosylceramide beta-1,6-N-acetylgalactosaminyl-transferase. The enzyme is identical to EC 2.4.1.79, globotriaosylceramide 3-beta-N-acetylgalactosaminyltransferase. The reference cited referred to a 1->3 linkage and not to a 1->6 linkage, as indicated in the enzyme entry

History:
  EC 2.4.1.154 created 1986, deleted 2006
